# SNARE complex (CPLX1, SNAP25, STX1A, VAMP2)

Organism: Homo sapiens
Source: CORUM
Cell line: brain
Purification: coimmunoprecipitation
Reference: PMID 7553862

SNARE (N-ethylmaleimide-sensitive factor attachment protein receptor) complexes are responsible for membrane fusion in the secretory pathway.

Subunits (4):
- CPLX1 (complexin 1): Complexin-1
- SNAP25 (synaptosome associated protein 25): Synaptosomal-associated protein 25
- STX1A (syntaxin 1A): Syntaxin-1A
- VAMP2 (vesicle associated membrane protein 2): Vesicle-associated membrane protein 2

Synonyms: Complexin I complex
Functions: signaling receptor binding; vesicle fusion; synaptic vesicle exocytosis; signaling receptor regulator activity; SNARE complex; synaptic vesicle transport; membrane fusion
